Dysregulation of transcriptional expression within PPAR signaling network
Key event 2224, AOP-Wiki

Level of organisation: Molecular
Cell type: eukaryotic cell
Organ: liver
Component: process regulation of gene expression (GO:0010468), action disrupted
Upstream events: Disrupted PPAR isoform nuclear signaling
Downstream events: Disrupted Lipid Storage; Decrease, Fatty acid beta-oxidation
Taxa (evidence): Vertebrates (high)
Life stages: Embryo (high), Juvenile (high), Adult, reproductively mature (high)
Sex: Male (high), Female (moderate)

Part of:
- Xenobiotic binding to peroxisome proliferator-activated receptors (PPARs) causes dysregulation of lipid metabolism leading to liver steatosis (AOP 529, as key event)

How it works:
This Key Event describes dysregulation of PPAR mediated transcriptional expression within the PPAR signaling network following the binding of stressor ligands to the PPAR isoforms with either agonist or antagonist interactions. There is abundant evidence of showing how synthetic ligands can affect transcriptional expression in the PPAR signaling network and of key genes involved in lipid homeostasis (Meierhofer et al. 2014; Li et al. 2020; Cariello et al. 2021; Heintz et al. 2022; Eide et al. 2023; Heintz et al. 2024). Specifically, pathway and gene ontology (GO) enrichment analyses have identified lipid metabolism, lipid transport, fatty acid degradation, PPAR signaling pathway, and lipid homeostasis as being transcriptionally altered in response to PFOS exposure (Chen et al. 2014; Jacobsen et al. 2018; Rodríguez-Jorquera et al. 2018; Martinez et al. 2019; Christou et al. 2020; Dong et al. 2021; Lee et al. 2021; Mylroie et al. 2021; Beale et al. 2022; Davidsen et al. 2022; Haimbuagh et al. 2022; Wang et al. 2022; Mylroie et al. IN PREP).

How it is measured or detected:
Targeted gene expression assays along with “omic” tools such as transcriptomics or proteomics can be used to determine if known or suspected ligands of the PPAR isoforms disrupt gene expression in the PPAR pathway. There are abundant resources available describing methodologies to assess disruption of 1 or more of the PPAR isoform pathways (Meierhofer et al. 2014; Li et al. 2020; Cariello et al. 2021; Mylroie et al. 2021; Heintz et al. 2022; Eide et al. 2023; Heintz et al. 2024).

Taxonomic applicability:
The conservation of PPAR molecular structure and function among vertebrates (Gust et al 2020) indicates this key event is likely to be conserved among this broad phylogenetic group. Furthermore, PPAR isoforms play a crucial role in lipid metabolism across representative vertebrate species. However, given that species to species variation does exist in structure and specific function, it is important to exercise care when looking to extrapolate across species.

References:
Beale, D.J., Sinclair, G., Shah, R., Paten, A., Kumar, A., Long, S.M., Vardy, S. and Jones, O.A., 2022. A review of omics-based PFAS exposure studies reveals common biochemical response pathways. Science of The Total Environment, p.157255.
Cariello, M., Piccinin, E. and Moschetta, A., 2021. Transcriptional regulation of metabolic pathways via lipid-sensing nuclear receptors PPARs, FXR, and LXR in NASH. Cellular and molecular gastroenterology and hepatology, 11(5), pp.1519-1539.
Chen, J., Tanguay, R.L., Tal, T.L., Gai, Z., Ma, X., Bai, C., Tilton, S.C., Jin, D., Yang, D., Huang, C. and Dong, Q., 2014. Early life perfluorooctanesulphonic acid (PFOS) exposure impairs zebrafish organogenesis. Aquatic toxicology, 150, pp.124-132.
Christou, M., Fraser, T.W., Berg, V., Ropstad, E. and Kamstra, J.H., 2020. Calcium signaling as a possible mechanism behind increased locomotor response in zebrafish larvae exposed to a human relevant persistent organic pollutant mixture or PFOS. Environmental Research, 187, p.109702.
Davidsen, N., Ramhøj, L., Lykkebo, C.A., Kugathas, I., Poulsen, R., Rosenmai, A.K., Evrard, B., Darde, T.A., Axelstad, M., Bahl, M.I. and Hansen, M., 2022. PFOS-induced thyroid hormone system disrupted rats display organ-specific changes in their transcriptomes. Environmental Pollution, 305, p.119340.
de la Rosa Rodriguez, M.A., Sugahara, G., Hooiveld, G.J., Ishida, Y., Tateno, C. and Kersten, S., 2018. The whole transcriptome effects of the PPARα agonist fenofibrate on livers of hepatocyte humanized mice. BMC genomics, 19, pp.1-16.
Dong, G., Zhang, R., Huang, H., Lu, C., Xia, Y., Wang, X. and Du, G., 2021. Exploration of the developmental toxicity of TCS and PFOS to zebrafish embryos by whole-genome gene expression analyses. Environmental Science and Pollution Research, 28(40), pp.56032-56042.
Eide, M., Goksøyr, A., Yadetie, F., Gilabert, A., Bartosova, Z., Frøysa, H.G., Fallahi, S., Zhang, X., Blaser, N., Jonassen, I. and Bruheim, P., 2023. Integrative omics-analysis of lipid metabolism regulation by peroxisome proliferator-activated receptor a and b agonists in male Atlantic cod. Frontiers in physiology, 14, p.1129089.
Haimbaugh, A., Wu, C.C., Akemann, C., Meyer, D.N., Connell, M., Abdi, M., Khalaf, A., Johnson, D. and Baker, T.R., 2022. Multi-and transgenerational effects of developmental exposure to environmental levels of PFAS and PFAS mixture in zebrafish (Danio rerio). Toxics, 10(6), p.334.
Heintz MM, Chappell GA, Thompson CM, Haws LC. Evaluation of transcriptomic responses in livers of mice exposed to the short-chain PFAS compound HFPO-DA. Frontiers in Toxicology. 2022 Jun 27;4:937168.
Heintz, M.M., Klaren, W.D., East, A.W., Haws, L.C., McGreal, S.R., Campbell, R.R. and Thompson, C.M., 2024. Comparison of transcriptomic profiles between HFPO-DA and prototypical PPARα, PPARγ, and cytotoxic agents in mouse, rat, and pooled human hepatocytes. Toxicological Sciences, p.kfae044.
Jacobsen, A.V., Nordén, M., Engwall, M. and Scherbak, N., 2018. Effects of perfluorooctane sulfonate on genes controlling hepatic fatty acid metabolism in livers of chicken embryos. Environmental Science and Pollution Research, 25, pp.23074-23081.
Lee, H., Sung, E.J., Seo, S., Min, E.K., Lee, J.Y., Shim, I., Kim, P., Kim, T.Y., Lee, S. and Kim, K.T., 2021. Integrated multi-omics analysis reveals the underlying molecular mechanism for developmental neurotoxicity of perfluorooctanesulfonic acid in zebrafish. Environment International, 157, p.106802.
Li, Y., Zhang, Q., Fang, J., Ma, N., Geng, X., Xu, M., Yang, H. and Jia, X., 2020. Hepatotoxicity study of combined exposure of DEHP and ethanol: A comprehensive analysis of transcriptomics and metabolomics. Food and chemical toxicology, 141, p.111370.
Martínez, R., Navarro-Martín, L., Luccarelli, C., Codina, A.E., Raldúa, D., Barata, C., Tauler, R. and Piña, B., 2019. Unravelling the mechanisms of PFOS toxicity by combining morphological and transcriptomic analyses in zebrafish embryos. Science of the Total Environment, 674, pp.462-471.
Meierhofer, D., Weidner, C. and Sauer, S., 2014. Integrative analysis of transcriptomics, proteomics, and metabolomics data of white adipose and liver tissue of high-fat diet and rosiglitazone-treated insulin-resistant mice identified pathway alterations and molecular hubs. Journal of proteome research, 13(12), pp.5592-5602.
Mylroie, J.E., Wilbanks, M.S., Kimble, A.N., To, K.T., Cox, C.S., McLeod, S.J., Gust, K.A., Moore, D.W., Perkins, E.J. and Garcia‐Reyero, N., 2021. Perfluorooctanesulfonic acid–induced toxicity on zebrafish embryos in the presence or absence of the chorion. Environmental toxicology and chemistry, 40(3), pp.780-791.
Mylroie, J.E., Gust, K.A., Kimble, A.N., Wilbanks, M.W., Steward, C., Chapman, K.A., Kennedy, A.L., Jensen, K., Erickson, R., Ankley G.T, Conder, J., Vinas, N.G., Moore, D.W., Histological and Transcriptomic Evidence of Disrupted Lipid Metabolism in a Three-Generation Exposure of the Zebrafish (Danio rerio) to Perfluorooctane Sulfonate (PFOS). IN PREP.
Rodríguez-Jorquera, I.A., Colli-Dula, R.C., Kroll, K., Jayasinghe, B.S., Parachu Marco, M.V., Silva-Sanchez, C., Toor, G.S. and Denslow, N.D., 2018. Blood transcriptomics analysis of fish exposed to perfluoro alkyls substances: assessment of a non-lethal sampling technique for advancing aquatic toxicology research. Environmental science & technology, 53(3), pp.1441-1452.
Wang, Q., Huang, J., Liu, S., Wang, C., Jin, Y., Lai, H. and Tu, W., 2022. Aberrant hepatic lipid metabolism associated with gut microbiota dysbiosis triggers hepatotoxicity of novel PFOS alternatives in adult zebrafish. Environment International, 166, p.107351.